A KEGG ortholog group

## Pathways
- Two-component system (map02020)
- Bacterial chemotaxis (map02030)

## Functional classification
- KEGG Orthology (KO) > Brite Hierarchies > Protein families: signaling and cellular processes > Two-component system
- KEGG Orthology (KO) > Brite Hierarchies > Protein families: signaling and cellular processes > Bacterial motility proteins
- Two-component system > CheA family > CheA-CheYBV (chemotaxis)
- Bacterial motility proteins > Flagellar system > Chemotaxis proteins > Two component system proteins

This ortholog is two-component system, chemotaxis family, chemotaxis protein CheV.
KEGG ortholog K03415
Symbol: cheV

## Genes in model organisms
- Bacillus subtilis subsp. subtilis 168: cheV
- Pseudomonas aeruginosa PAO1: PA3349

## Cross-references
- COG: COG0784 COG0835

## References
- Miller LD et al. Diversity in bacterial chemotactic responses and niche adaptation. Adv Appl Microbiol 66:53-75 (2009) doi:10.1016/S0065-2164(08)00803-4
- Karatan E et al. Phosphorylation of the response regulator CheV is required for adaptation to attractants during Bacillus subtilis chemotaxis. J Biol Chem 276:43618-26 (2001) doi:10.1074/jbc.M104955200
